# bretazenil
Type: synthetic organic

Targets:
- GABAA receptor α1 subunit [GABRA1] (allosteric modulator, full agonist, non-selective; human)
- GABAA receptor α2 subunit [GABRA2] (allosteric modulator, full agonist, non-selective; human)
- GABAA receptor α3 subunit [GABRA3] (allosteric modulator, full agonist, non-selective; human)
- GABAA receptor α4 subunit [GABRA4] (allosteric modulator, full agonist; human; PMID 20303942)
- GABAA receptor α5 subunit [GABRA5] (allosteric modulator, full agonist, non-selective; human)
- GABAA receptor α6 subunit [GABRA6] (allosteric modulator, full agonist, non-selective; human; PMID 20303942)